a 1,2-diacylglycerol (cpd39893) in ModelSEED biochemistry

formula C5H6O5R2, charge 0; SMILES *C(=O)OCC(CO)OC(*)=O

Synonyms: 1,2-diacylglycerols; 1,2-diglyceride; 1,2-diglycerides

ChEBI 49172

Formed in:
- a 2-acylglycerol + an acyl-CoA <=> CoA + a 1,2-diacylglycerol (rxn49089)
- H2O + a triacylglycerol <=> Carboxylic acid + a 1,2-diacylglycerol (rxn50416)
- Glyceride + an acyl-CoA <=> CoA + a 1,2-diacylglycerol (rxn51093)
- Lecithin + an N-acylsphing-4-enine <=> Sphingomyelin + a 1,2-diacylglycerol (rxn51392)
- 2 Glyceride <=> Glycerol + a 1,2-diacylglycerol (rxn51915)
- a 2-acylglycerol + a 1,2-diacyl-sn-glycero-3-phosphocholine <=> a 1,2-diacylglycerol + a monoacyl-sn-glycero-3-phosphocholine (rxn51974)
- H2O + a triacyl-sn-glycerol <=> Carboxylic acid + a 1,2-diacylglycerol (rxn51981)
Consumed in:
- H2O + a 1,2-diacylglycerol <=> a 2-acylglycerol + a carboxylate (rxn50276)
- Glyceride + a 1,2-diacylglycerol <=> Glycerol + a triacylglycerol (rxn51916)
- H2O + a 1,2-diacylglycerol <=> Carboxylic acid + H+ + Diacylglycerides (rxn51918)
- H2O + a 1,2-diacylglycerol <=> Carboxylic acid + Glyceride (rxn51968)
- a 1,2-diacyl-3-O-(beta-D-galactosyl)-sn-glycerol + a 1,2-diacylglycerol <=> an acyl-3-O-(beta-D-galactosyl)-sn-glycerol + a triacylglycerol (rxn56465)
- C26-CoA + a 1,2-diacylglycerol <=> CoA + a triacylglycerol (rxn56466)
- Long-Chain-Acyl-ACPs + a 1,2-diacylglycerol <=> ACP + a triacylglycerol (rxn56467)